Organism: Arabidopsis thaliana
Source: AraCyc PMN 17

Steps:
1. a palmitoleoyl-[acp] + a malonyl-[acp] + H+ => an (11Z)-3-oxooctadec-11-enoyl-[acp] + CO2 + a soluble [acyl-carrier protein] (EC 2.3.1.179)
   no enzyme is linked to this step in the database
2. an (11Z)-3-oxooctadec-11-enoyl-[acp] + NADPH + H+ => a (3R,11Z)-3-hydroxyoctadec-11-enoyl-[acp] + NADP+ (EC 1.1.1.100)
   no enzyme is linked to this step in the database
3. a (3R,11Z)-3-hydroxyoctadec-11-enoyl-[acp] => a (2E,11Z)-octadeca-2,11-dienoyl-[acp] + H2O (EC 4.2.1.59)
   no enzyme is linked to this step in the database
4. a (2E,11Z)-octadeca-2,11-dienoyl-[acp] + NADH + H+ => a cis-vaccenoyl-[acp] + NAD+ (EC 1.3.1.9)
   no enzyme is linked to this step in the database
5. a cis-vaccenoyl-[acp] + H2O => cis-vaccenate + a soluble [acyl-carrier protein] + H+ (EC 3.1.2.14)
   no enzyme is linked to this step in the database

Genes (13): FAB1, AT1G63380, AT3G55310, AT3G46170, AT3G55290, AT1G10310, AT2G17845, AT1G62610, AT1G24360, AT5G10160, AT2G22230, MOD1, AT5G64250

Pathway name: cis-vaccenate biosynthesis

Identifier: PWY-5973
Pathway class: Unsaturated Fatty Acid Biosynthesis
References: PMID 6988423, 7002930, 20943853, 11442062, 6756317

Summary:
Supporting evidence for this pathway in Arabidopsis thaliana col: Enzyme(s) that catalyzes one or more of the key reactions in this pathway were predicted in Arabidopsis thaliana col. Summary from MetaCyc: The only unsaturated fatty acids found in Escherichia coli, palmitoleate and cis-vaccenate, comprise about one-half the fatty acid content of the organism. The proportion of unsaturated fatty acids is known to increase in Escherichia coli with lower growth temperature, a phenomenon found in most organisms that provides a mechanism for adjusting the lipid phase transition of the membrane phospholipids to differing temperatures. KASII is the only enzyme that can catalyze the conversion of palmitoleate to cis-vaccenate, and is believed to play a major role in the thermal regulation of fatty acid composition of the membrane phospholipids of Escherichia coli [PMID 6988423]. KASII is one of three β-ketoacyl-ACP synthases (KAS) in Escherichia coli: KASI, KASII and KASIII, encoded by EG10274, EG12606 and EG10277, respectively. It has been shown that KASII is more active at low temperatures (relative to the overall rate of fatty acid synthesis) than at high temperatures [PMID 7002930]. This relative increase results in the production of cis-vaccenate rather than palmitoleate. Furthermore, because the former (but not the later) can be incorporated into both positions of sn-glycerol 3-phosphate, the synthesis of diunsaturated phospholipids occurs and the thermotrophic phase transition of the membrane phospholipids is lowered [PMID 6988423]. Some plant species such as Asclepias syriaca and Macfadyena unguis-cati (Doxantha unguis-cati L.) produce relatively high levels of palmitoleate and cis-vaccenate in their seed oils. The plastidal synthesis of cis-vaccenate from palmitoleate via KASII is thought to be similar to that of the Escherichia coli pathway (in [PMID 20943853]). KAS II enzymes (EC 2.3.1.179) have been characterized in Brassica napus [PMID 11442062] and Spinacia oleracea [PMID 6756317], and a NADH-dependent enoyl-ACP reductase (EC 1.3.1.9) has been characterized in these and several other plant species [PMID 6756317, 1912503, 7075600, 7125663].
